# 12-Hydroxy-12-oxojasmonoyl-L-amino acid
KEGG compound C21697

Properties:
- Formula: C14H18NO6R

Reactions:
- 12-Hydroxyjasmonoyl-L-amino acid + 2 [Reduced NADPH---hemoprotein reductase] + 2 Oxygen <=> 12-Hydroxy-12-oxojasmonoyl-L-amino acid + 2 [Oxidized NADPH---hemoprotein reductase] + 3 H2O (R11807, EC 1.14.14.49)
- 12-Oxojasmonoyl-L-amino acid + [Reduced NADPH---hemoprotein reductase] + Oxygen <=> 12-Hydroxy-12-oxojasmonoyl-L-amino acid + [Oxidized NADPH---hemoprotein reductase] + H2O (R11809, EC 1.14.14.49)

Comment:
- Generic compound in reaction hierarchy

Cross-references:
- PubChem: 350078274
